Organism: Aeromonas hydrophila subsp. hydrophila (strain ATCC 7966 / DSM 30187 / BCRC 13018 / CCUG 14551 / JCM 1027 / KCTC 2358 / NCIMB 9240 / NCTC 8049)

Member: Cysteine desulfurase IscS, gene iscS (AHA_1747), UniProt A0KJ32, EC 2.8.1.7
  (sulfur carrier)-H + L-cysteine = (sulfur carrier)-SH + L-alanine [RHEA:43892]
  Cofactors: pyridoxal 5'-phosphate
  Location: Cytoplasm
  Function: Master enzyme that delivers sulfur to a number of partners involved in Fe-S cluster assembly, tRNA modification or cofactor biosynthesis. Catalyzes the removal of elemental sulfur atoms from cysteine to produce alanine. Functions as a sulfur delivery protein for Fe-S cluster synthesis onto IscU, an Fe-S scaffold assembly protein, as well as other S acceptor proteins.
  Evidence for the pathway: by sequence model

Pathway: iron-sulfur cluster biosynthesis (cofactor biosynthesis) in Aeromonas hydrophila subsp. hydrophila (strain ATCC 7966 / DSM 30187 / BCRC 13018 / CCUG 14551 / JCM 1027 / KCTC 2358 / NCIMB 9240 / NCTC 8049).
